A drug

## Properties
- Formula: C25H30N6O3
- Exact mass: 462.2379
- Mol weight: 462.54

## Efficacy
- Antineoplastic

The drug described above: Vistusertib (JAN/INN)
KEGG drug D10887

## Cross-references
- CAS: 1009298-59-2
- PubChem: 336445205
